EC 1.14.20.11: 3-[(Z)-2-isocyanoethenyl]-1H-indole synthase

Class: Oxidoreductases (EC 1.-.-.-) > Acting on paired donors, with incorporation or reduction of molecular oxygen. The oxygen incorporated need not be derived from O2 (EC 1.14.-.-) > With 2-oxoglutarate as one donor, and the other dehydrogenated (EC 1.14.20.-)
Reaction catalysed:
- (2S)-3-(1H-indol-3-yl)-2-isocyanopropanoate + 2-oxoglutarate + O2 + H(+) = 3-[(Z)-2-isocyanoethenyl]-1H-indole + succinate + 2 CO2 + H2O
Rhea reactions: (2S)-3-(1H-indol-3-yl)-2-isocyanopropanoate + 2-oxoglutarate + O2 + H(+) = 3-[(Z)-2-isocyanoethenyl]-1H-indole + succinate + 2 CO2 + H2O (RHEA:56700)
Comments:
- The enzyme, characterized from the cyanobacterium Fischerella ambigua UTEX 1903, participates in the biosynthesis of hapalindole-type alkaloids.
- The enzyme catalyzes an Fe(2+), 2-oxoglutarate-dependent monooxygenation at C-3, which is followed by decarboxylation and dehydration, resulting in the generation of a cis C-C double bond. cf. EC 1.14.20.12.
Cofactors recorded on its proteins: Fe(2+) (1)

Swiss-Prot proteins (1 in 1 organisms):
- Fischerella ambigua (strain UTEX 1903): ambI3 (V5TD18)
